Relations of Homo sapiens LINC02200 in Comparative Toxicogenomics Database, through Pathway Commons

LINC02200 is affected by silver molecular entity [PMID 29703973]; triclosan [PMID 30510588].